N(6)-acetyl-L-lysine + 2-oxoglutarate = 6-acetamido-2-oxohexanoate + L-glutamate
Rhea reaction RHEA:42504

Left side:
- N(6)-acetyl-L-lysine [N6-acetyl-L-lysine zwitterion]: CHEBI:58260; formula C8H16N2O3, charge 0; SMILES CC(=O)NCCCC[C@H]([NH3+])C(=O)[O-]
- 2-oxoglutarate [2-oxoglutarate(2−)]: CHEBI:16810; formula C5H4O5, charge -2; SMILES O=C([O-])CCC(=O)C(=O)[O-]
Right side:
- 6-acetamido-2-oxohexanoate: CHEBI:79192; formula C8H12NO4, charge -1; SMILES CC(=O)NCCCCC(=O)C(=O)[O-]
- L-glutamate [L-glutamate(1−)]: CHEBI:29985; formula C5H8NO4, charge -1; SMILES [NH3+][C@@H](CCC(=O)[O-])C(=O)[O-]
Reaction SMILES (left to right): CC(=O)NCCCC[C@H]([NH3+])C(=O)[O-].O=C([O-])CCC(=O)C(=O)[O-]>>CC(=O)NCCCCC(=O)C(=O)[O-].[NH3+][C@@H](CCC(=O)[O-])C(=O)[O-]
Status: approved, chemically balanced.
Cross-references: MetaCyc ACETCAPR-RXN; KEGG R04029
Comment: Reaction catalysed by N6-acetyllysine aminotransferase.

Literature: PMID:1285645
